Drug: Cellulase (USAN)
KEGG drug D03434

Efficacy
Digestant (enzyme)

Classification
Risk category of Japanese OTC drugs > Third-class OTC drugs > Inorganic and organic chemicals > Cellulase

Cross-references
CAS: 9012-54-8
PubChem: 17397574
NIKKAJI: J209.125I
